Reaction: NADH + H(+) + keto-L-sorbose = D-sorbitol + NAD(+)
Mass and charge balanced.
Compounds:
- NADH (MNXM10; chebi:57945), C21H27N7O14P2, charge -2, SMILES NC(=O)C1=CN([C@@H]2O[C@H](COP(=O)([O-])OP(=O)([O-])OC[C@H]3O[C@@H](N4C=NC5=C4N=CN=C5N)[C@H](O)[C@@H]3O)[C@@H](O)[C@H]2O)C=CC1
- H(+) (MNXM1; mnx:PROTON), H, charge 1, SMILES [H+]
- keto-L-sorbose (MNXM59041; chebi:13172), C6H12O6, charge 0, SMILES O=C(CO)[C@@H](O)[C@H](O)[C@@H](O)CO
- D-sorbitol (MNXM736685; chebi:17924), C6H14O6, charge 0, SMILES OC[C@@H](O)[C@@H](O)[C@H](O)[C@@H](O)CO
- NAD(+) (MNXM8; chebi:57540), C21H26N7O14P2, charge -1, SMILES NC(=O)C1=CC=C[N+]([C@@H]2O[C@H](COP(=O)([O-])OP(=O)([O-])OC[C@H]3O[C@@H](N4C=NC5=C4N=CN=C5N)[C@H](O)[C@@H]3O)[C@@H](O)[C@H]2O)=C1

The same reaction in each source database:
- MetaCyc: NAD+ + D-sorbitol <=> keto-L-sorbose + NADH + H+

Names: mannitol 2-dehydrogenase
EC numbers: 1.1.1.67 (mannitol 2-dehydrogenase)
Source identifiers: MetaCyc RXN-23382
MetaNetX MNXR200011
